Tetrahydrofolate biosynthesis in Staphylococcus epidermidis (strain ATCC 12228 / FDA PCI 1200)

Class: Cofactor biosynthesis

Sub-pathway: 2-amino-4-hydroxy-6-hydroxymethyl-7,8-dihydropteridine diphosphate from 7,8-dihydroneopterin triphosphate
Step 3 of 4: Dihydroneopterin aldolase, gene folB (SE_2268), UniProt Q8CMT8, EC 4.1.2.25, 5.1.99.8
  7,8-dihydroneopterin = 6-hydroxymethyl-7,8-dihydropterin + glycolaldehyde [RHEA:10540]
  7,8-dihydroneopterin = 7,8-dihydromonapterin [RHEA:45328]

Sub-pathway: 7,8-dihydrofolate from 2-amino-4-hydroxy-6-hydroxymethyl-7,8-dihydropteridine diphosphate and 4-aminobenzoate
Step 1 of 2: Dihydropteroate synthase, gene folP (SE_2269), UniProt Q8CMT7, EC 2.5.1.15
  (7,8-dihydropterin-6-yl)methyl diphosphate + 4-aminobenzoate = 7,8-dihydropteroate + diphosphate [RHEA:19949]
  Cofactors: Mg(2+)

Sub-pathway: 5,6,7,8-tetrahydrofolate from 7,8-dihydrofolate
Step 1 of 1: Dihydrofolate reductase, gene folA (SE_1119), UniProt P0C0P1, EC 1.5.1.3
  (6S)-5,6,7,8-tetrahydrofolate + NADP(+) = 7,8-dihydrofolate + NADPH + H(+) [RHEA:15009]
